Central Role of Mammalian Dendritic Cells (DCs) in Innate and Adaptive Immunity to Fungi.Innate immune responses to fungi are mainly orchestrated by phagocytes and the epithelium
T Cell Antifungal Immunity and the Role of C-Type Lectin Receptors. Emily A. Speakman, et al. Trends Immunol. 2020 Jan;41(1):61-76. PMC7427322, F1

Central Role of Mammalian Dendritic Cells (DCs) in Innate and Adaptive Immunity to Fungi.Innate immune responses to fungi are mainly orchestrated by phagocytes and the epithelium. Toxins secreted by fungi such as candidalysin can directly damage epithelial membranes and trigger a danger-response signaling pathway that activates epithelial immunity []. Paneth cells produce molecules with antimicrobial activity as well as cytokines that can recruit other immune cells to contribute to fungal clearance [, , ]. Phagocytes such as macrophages are activated by interferon (IFN)-γ produced by T helper (Th)1 cells, and invariant natural killer T (iNKT) cells (not shown) can also play a pivotal role during superficial systemic infections []. The chemokine receptor CX3CR1+ mononuclear phagocytes express C-type lectin receptors (CLRs) that recognize the fungal component of the microbiota and promote antifungal immunity []. Neutrophils are activated by interleukin (IL)-17 produced by Th17 and γδ T cells (not shown), and are important at mucosal sites []. Th17 cells also produce IL-22 that promotes secretion of antimicrobial peptides (AMPs) such as β-defensins by epithelial cells []. CLR expression on DCs is important for sensing fungi and activating antigen-specific CD4+ T cell differentiation. Diverse subsets of DCs are present at different anatomical tissue sites and their CLR expression patterns as well as their roles during fungal infections are emerging. For instance, CD103+CD11b+RALDH+ DCs regulate gut mycobiota by promoting Th17 immunity, Foxp3+ Treg induction, and IgA production []. By contrast, CD103+CD11b− DCs can support Th1 immunity via IL-12 production [, , ]. Questions (?) remain regarding CLR expression in the nonhematopoietic component (i.e., epithelial and endothelial cells) of different tissues. This becomes relevant at mucosal sites where epithelial cells provide a crucial first line of defense against pathogens, whereas endothelial cells may play a pivotal role during systemic infections. Abbreviations: NET, neutrophil extracellular trap; RA, retinoic acid; ROS, reactive oxygen species; TGF-β, transforming growth factor β; Treg, regulatory T cell.
